Curated chemical-gene interactions, Comparative Toxicogenomics Database
Organism: Rattus norvegicus

Interactions in context:
- CAT protein results in decreased susceptibility to [the compound co-treated with Copper] (PMID 18729331)
- [the compound co-treated with Copper] results in increased expression of GSR mRNA (PMID 18729331)
- [the compound co-treated with Copper] results in increased expression of SOD1 mRNA (PMID 18729331)
- [the compound co-treated with Copper] results in increased expression of SOD2 mRNA (PMID 18729331)

Compound: aminoacetone (MeSH C006495)
